# The Malonate:Na+ Symporter (MSS) Family (TC 2.A.70)

Transporter Classification Database family. Class 2: Electrochemical Potential-driven Transporters; subclass 2.A: Porters (uniporters, symporters, antiporters). Superfamily: CPA Superfamily.

The monobasic malonate:Na+ symporter of Malonomonas rubra has been functionally and genetically characterized. It consists of two integral membrane proteins, MadL (129 aas) and MadM (255 aas) which exhibit 4 and 7 putative transmembrane spanners, respectively. The transporter is believed to catalyze the electroneutral reversible uptake of H+-malonate with one Na+, and both subunits have been shown to be essential for activity. There is a close two-subunit homologue in Pseudomonas putida (gbAB017138) which is encoded within the malonate decarboxylase gene cluster of this organism (Chohnan et al., 1999). These proteins apparently comprise a new family of secondary carriers as PSI-BLAST searches do not reveal that they are members of other established families. The NapA Na+/H+ antiporter of Enterococcus hirae (spP26235; CPA2 family, TC #2.A.37) appears to be distantly related to MadM.

The transport reaction catalyzed by MadLM is:

H+ malonate (out) + Na+ (out) ⇌ H+ malonate (in) + Na+ (in).